Proposed biosynthetic pathway for flavonoids production for engineered C
Metabolic Engineering of Corynebacterium glutamicum for the Production of Flavonoids and Stilbenoids. Luan Luong Chu, et al. Molecules. 2024 May;29(10). PMC11123965, F5

The proposed biosynthetic pathway for flavonoids production for engineered C. glutamicium. ACC, acetyl-CoA carboxylase; C4H, cinnamate-4-hydroxylase; HbcL1, EbA5368, 4-hydroxybenzoate: CoAligase; EbA5319, acyl-CoA: C-acetyltransferases; EbA5320, 3-hydroxyacyl-CoA dehydrogenase. galU1, UDP-D-glucose pyrophosphorylase; TAL, tyrosine ammonia-lyase; matB, malonyl-CoA synthetase; matC, malonyl-CoA de-carboxylase from Rhizobium trifolii; pmg, phosphoglucomutase; YdhE, a glycosyltransferase from Bacillus lichenformis

Automatic matches of the figure's words to Homo sapiens gene names (unchecked): PTGER4, FAS, FASN, ACACA, BMS1, ACACB, PAM, LRIT1, SHCBP1, ADHFE1, TALDO1, LRSAM1, LYST, STS, SARDH, SDHB, SORD, SDS
